MLLT11: innate immunity interactions
Curated in InnateDB. Organism: Homo sapiens.

EGR1 interacts with MLLT11 (physical association; MLLT11 dna). chromatin immunoprecipitation array, monocyte, peripheral blood, PMID 19374776
REST interacts with MLLT11 (physical association; MLLT11 dna). chromatin immunoprecipitation assay, epithelial cell, embryonic kidney cell line, PMID 26341630